Metabolic pathways (part 2 of 19)
Source: KEGG, through Pathway Commons. Organism: Homo sapiens.
These relations were computed from reaction records, so a cited paper may support only one of the underlying steps.

Relations between its molecules:
- AKR1B10 catalyses a step that precedes the step catalysed by AANAT, ACAA2, ACACA, ACAT1, ACOT2, ACSL4, ACSM5, ACSS2, ALAS1, ALAS2, ALDH6A1, ASAH1, BAAT, CERS1, CES5A, COASY, DLD, DLST, EPHX2, GPAT3, HGSNAT, HIBCH, JMJD7-PLA2G4B, LPCAT2, LPCAT4, NAGS, NAT1, NAT2, OGDH, OGDHL, PAFAH2, PDHB, PIGW, PLA2G10, PLA2G12A, PLA2G12B, PLA2G1B, PLA2G2A, PLA2G2C, PLA2G2D, PLA2G2E, PLA2G2F, PLA2G3, PLA2G4A, PLA2G4B, PLA2G4E, PLA2G5, PLA2G6, PLB1, PPT1, SAT2, SCP2, SLC27A5, SPTLC1, SUCLA2, SUCLG1, SUCLG2.
- AKR1C4 catalyses a step that precedes the step catalysed by AKR1D1 [PMID 18624455, 21570127]; CYP27A1.
- AKR1D1 catalyses a step that precedes the step catalysed by ACAD8, ACADM, ACADS, ACADSB, ACOX2, CYP11B1, CYP21A2, DEGS1, GUSB, HSD3B1, SCLY, SDHA; AKR1C4 [PMID 7508385, 11158055, 12543708, 12604236, 18624455]; CYP17A1 [PMID 14522586, 18624455].
- ALAD catalyses a step that precedes the step catalysed by ALAS1, ALAS2; HMBS [PMID 457661, 2875434, 6769048, 7354069, 7354072, 10706561 and 4 more].
- Each of ALAS1, ALAS2 catalyses a step that precedes the step catalysed by AANAT, AGXT, AKR1B10, ANPEP, ASAH1, ATIC, BAAT, CERS1, CES5A, COASY, DAO, GART, GATM, GPAT3, GSS, HIBCH, JMJD7-PLA2G4B, LAP3, LPCAT2, LPCAT4, OGDHL, PAFAH2, PIGW, PIPOX, PLA2G10, PLA2G12A, PLA2G12B, PLA2G1B, PLA2G2A, PLA2G2C, PLA2G2D, PLA2G2E, PLA2G2F, PLA2G3, PLA2G4A, PLA2G4B, PLA2G4E, PLA2G5, PLA2G6, PLB1, PPT1, SARDH, SAT2, SPTLC1; ACAA2 [PMID 2095458, 2263504, 7649996, 7775433, 7923814, 9469587 and 11 more]; ACAT1 [PMID 676035, 1939222, 2095458, 2263504, 3709573, 5725512 and 2 more]; ACOT2 [PMID 2263504, 9153233, 10092594, 10578051, 10817395, 10944470 and 5 more]; ACSL4 [PMID 2263504, 9784915, 10479480, 10675551, 11707336]; ACSM5 [PMID 1939222, 2095458, 3705620, 5862532, 10434065, 12616642 and 1 more]; ACSS2 [PMID 2095458, 10843999]; ALAD [PMID 457661, 2095458, 11032836]; ALDH6A1 [PMID 1527093, 1939222, 2095458, 2263504, 6418146, 10947204 and 1 more]; DLD [PMID 1429740, 1542694, 1939222, 2095458, 2188967, 2263504 and 19 more]; DLST [PMID 1542694, 1939222, 2188967, 2263504, 8076640, 9727038 and 5 more]; NAGS [PMID 2263504, 7126172, 8898873, 12459178, 12594532]; OGDH [PMID 1542694, 1939222, 2263504, 8076640, 16121195, 30929736 and 1 more]; PDHB [PMID 1939222, 2263504, 3174635, 9045657, 12372595, 16049940 and 2 more]; SCP2 [PMID 2095458, 2263504, 10706581]; SLC27A5 [PMID 2095458]; SUCLA2, SUCLG1, SUCLG2 [PMID 2263504, 9765291, 13783048].
- ALDH18A1 catalyses a step that precedes the step catalysed by AASS, ABAT, ACY1, AGXT, ALDH4A1, BCAT2, EARS2, FPGS, FTCD, GAD1, GAD2, GCLM, GFPT1, GGT5, GLS, GLUD2, GLUL, GMPS, GNPDA2, GOT2, IL4I1, KYAT1, NADSYN1, NAGS, PFAS, PSAT1, TAT; OAT [PMID 1737786, 6819292, 9514741, 10037775].
- ALDH1A1 catalyses a step that precedes the step catalysed by ADH1A, ADH1B, ADH1C, ADH4, ADH5, ADH6, ADH7, AGXT, AOC2, AOC3, AOX1, BCAT2, CYP1A2, CYP3A43, CYP4A22, DAO, DHRS3, DHRS4, DHRS4L2, DHRS9, IL4I1, MAOA, MAOB, PIPOX, PNPO, PPOX, PRDX6, RDH11, SARDH, SDR16C5, TPO, UGT1A1, UGT1A10, UGT1A3, UGT1A4, UGT1A5, UGT1A6, UGT1A7, UGT1A8, UGT1A9, UGT2A1, UGT2A2, UGT2A3, UGT2B10, UGT2B11, UGT2B15, UGT2B17, UGT2B28, UGT2B4, UGT2B7, XDH; CYP1A1 [PMID 10874126, 27793605].
- ALDH3A1 catalyses a step that precedes the step catalysed by ABAT, ACSM5, ADH1A, ADH1B, ADH1C, ADH4, ADH5, ADH6, ADH7, AOC2, AOC3, MAOA, MAOB, PAFAH2, PIGL, PON1, SAT2, UPB1; ACSS2 [PMID 6884990, 10843999, 12616643, 12623130, 12810727]; ACY1 [PMID 9518469, 12616643]; AKR1A1 [PMID 5498429, 12009299, 12669231]; COMT [PMID 1847521, 2071588, 11306106].
- ALDH3A2 catalyses a step that precedes the step catalysed by AASS, ABAT, ACSM5, ADH1A, ADH1B, ADH1C, ADH4, ADH5, ADH6, ADH7, AGXT, AKR1A1, ALDOC, AOC2, AOC3, AOX1, ASMT, BCAT2, CYP2B6, CYP3A43, DLD, DLST, GAD1, GAD2, GATM, GLUD2, GOT1, GOT2, GRHPR, IL4I1, KYAT1, MAOA, MAOB, OAT, OGDH, OGDHL, P4HA1, P4HA2, P4HA3, PAFAH2, PIGL, PON1, PSAT1, SAT2, TAT, UPB1; ACSS2 [PMID 10843999, 12616643, 12623130]; ACY1 [PMID 9518469, 12616643]; IDH1 [PMID 9866202, 10521434, 16489927]; IDH2 [PMID 8187868, 9866202, 10521434, 12234803, 16489927]; IDH3A, IDH3B, IDH3G [PMID 9866202, 10521434, 10601238, 14555658, 16489927].
- ALDH4A1 catalyses a step that precedes the step catalysed by AASS, ACY1, AGXT, FTCD, GFPT1, GLS, GMPS, GNPDA2, IL4I1, KYAT1, NADSYN1, PFAS, PRODH, PRODH2, PYCR3; ABAT [PMID 454616, 2088925, 3944130, 7721088, 8621661, 9700195 and 4 more]; ALDH18A1 [PMID 454616, 2088925, 8621661, 9700195, 10037775, 15663181]; BCAT2 [PMID 454616, 2088925, 6933702, 8621661, 9165094, 9700195 and 1 more]; EARS2 [PMID 3944130, 8621661, 9700195, 15779907, 22516612]; FPGS [PMID 454616, 1409616, 2088925, 3944130, 8621661, 8662720 and 4 more]; GAD1, GAD2 [PMID 3944130, 8621661, 10673368, 22516612]; GCLM [PMID 3944130, 8621661, 9675072, 16608839, 22516612]; GGT5 [PMID 1286669, 2211729, 15849464]; GLUD2 [PMID 454616, 2088925, 3368458, 8621661, 9700195, 12324473 and 1 more]; GLUL [PMID 3944130, 8551033, 8621661, 9359847, 19895308, 22516612]; GOT2 [PMID 454616, 500817, 754189, 1973834, 2088925, 3346220 and 15 more]; NAGS [PMID 454616, 2088925, 3944130, 7126172, 8621661, 9700195 and 5 more]; OAT [PMID 454616, 1737786, 2088925, 3944130, 6819292, 8621661 and 3 more]; PSAT1 [PMID 3944130, 8621661, 12633500, 22516612]; TAT [PMID 454616, 1973834, 2088925, 8621661, 9700195, 15663181].
- ALDH5A1 catalyses a step that precedes the step catalysed by DHODH, P4HA1, P4HA2, P4HA3, SUCLA2, SUCLG1, SUCLG2; SDHA [PMID 8682198, 9683595, 14249115, 14946179, 15652751, 15987702 and 9 more].
- ALDH6A1 catalyses a step that precedes the step catalysed by AANAT [PMID 1527093, 10722724, 13084583]; ABAT, ACSL4, ACSM5, ACSS2, AKR1B10, ALAS1, ALAS2, ASAH1, BAAT, CERS1, CES5A, COASY, DLD, DLST, GPAT3, HIBCH, JMJD7-PLA2G4B, LPCAT4, OGDH, OGDHL, PAFAH2, PDHB, PIGW, PLA2G10, PLA2G12A, PLA2G12B, PLA2G1B, PLA2G2A, PLA2G2C, PLA2G2D, PLA2G2E, PLA2G2F, PLA2G3, PLA2G4A, PLA2G4B, PLA2G4E, PLA2G5, PLA2G6, PLB1, PPT1, SLC27A5, SPTLC1, SUCLA2, SUCLG1, SUCLG2; ACAA2 [PMID 1527093, 3597357, 4062874, 6418146, 7649996, 7775433 and 12 more]; ACACA [PMID 1527093, 10947204, 20952656]; ACADM [PMID 1527093, 2565344, 3035565, 7698750, 8276399, 10947204 and 3 more]; ACAT1 [PMID 676035, 1527093, 6418146, 10947204, 17371050]; ACOT2 [PMID 1527093, 10947204, 11013297]; HGSNAT, LPCAT2, NAT1, NAT2, SAT2 [PMID 1527093]; NAGS [PMID 1527093, 6418146, 7126172, 8898873, 10947204, 12459178 and 1 more]; PCCA [PMID 1527093, 3460076, 6765947, 8188292, 8434582, 10947204 and 2 more]; SCP2 [PMID 1527093, 10706581, 10947204].
- ALDH7A1 catalyses a step that precedes the step catalysed by AASS, ACSM5, ADK, ADPGK, ASNS, ASS1, DCK, FBP1, GMPS, HLCS, LIPT1, NADSYN1, NME1, NME1-NME2, NME2, NME3, NME4, NME5, NME6, NME7, NT5C, PAPSS2, PKLR, PKM, PPCS, SEPHS1, SLC27A5; ACSL4 [PMID 9784915, 9799565, 9862787, 11368003]; ACSS2 [PMID 10843999, 12616643, 12623130].
- ALDOC catalyses a step that precedes the step catalysed by AKR1A1, AKR1B1, KHK; ALDH3A2 [PMID 2996495, 6284103, 6298387, 11434452]; FBP1 [PMID 4982047, 8387495]; GAPDH [PMID 183598, 2793178, 3170585, 3355497, 4982047, 6696436 and 7 more]; TALDO1 [PMID 3355497, 4982047, 6696436, 6765112, 7717389, 8300619 and 8 more]; TKFC [PMID 4688871, 4982047]; TKTL2 [PMID 6765112, 12626877].
- ALG1 catalyses a step that precedes the step catalysed by ALG11, ALG13, ALG14, GMDS, GMPPB; ALG2 [PMID 10704531, 12684507, 14709599, 14973778, 14973782].
- ALG10 catalyses a step that precedes the step catalysed by ALG12, ALG3, ALG5, ALG6, ALG8, ALG9, DOLK, DPAGT1, PIGM, PIGX, STT3B; DAD1 [PMID 9597543, 11470266, 14514716, 15710750, 16317064, 19835842 and 4 more].
- ALG11 catalyses a step that precedes the step catalysed by ALG1, ALG2, ALG3, GMDS, GMPPB.
- ALG12 catalyses a step that precedes the step catalysed by ALG10, ALG3, ALG5, ALG6, ALG8, DOLK, DPAGT1, PIGM, PIGX; ALG9 [PMID 11983712, 12030331, 15148656, 15945070, 16859551].
- ALG13 catalyses a step that precedes the step catalysed by A4GALT, ABO, ALG5, B3GALNT1, B3GALT4, B3GALT5, B3GNT3, B3GNT5, B3GNT6, B4GALNT1, B4GALT3, B4GALT6, B4GAT1, C1GALT1, CHPF2, CHSY1, CSGALNACT2, DPAGT1, DPM2, EXT1, EXTL1, GALC, GALNT4, GCNT1, GCNT2, GLB1, GNE, MGAT1, MGAT2, MGAT3, MGAT4B, MGAT4C, MGAT5, PFKP, PIGA, PIGC, PIGH, PIGP, PIGQ, PIGY, UGCG, UGT1A1, UGT1A10, UGT1A3, UGT1A4, UGT1A5, UGT1A6, UGT1A7, UGT1A8, UGT1A9, UGT2A1, UGT2A2, UGT2A3, UGT2B10, UGT2B11, UGT2B15, UGT2B17, UGT2B28, UGT2B4, UGT2B7, UGT8; ALG1 [PMID 10704531, 14709599, 14973778, 14973782, 16100110, 20679665]; RRM1 [PMID 16376858].
- ALG14 catalyses a step that precedes the step catalysed by A4GALT, ABO, ALG5, B3GALNT1, B3GALT4, B3GALT5, B3GNT3, B3GNT5, B3GNT6, B4GALNT1, B4GALT3, B4GALT6, B4GAT1, C1GALT1, CHPF2, CHSY1, CSGALNACT2, DPAGT1, DPM2, EXT1, EXTL1, GALC, GALNT4, GCNT1, GCNT2, GLB1, GNE, MGAT1, MGAT2, MGAT3, MGAT4B, MGAT4C, MGAT5, PFKP, PIGA, PIGC, PIGH, PIGP, PIGQ, PIGY, RRM1, UGCG, UGT1A1, UGT1A10, UGT1A3, UGT1A4, UGT1A5, UGT1A6, UGT1A7, UGT1A8, UGT1A9, UGT2A1, UGT2A2, UGT2A3, UGT2B10, UGT2B11, UGT2B15, UGT2B17, UGT2B28, UGT2B4, UGT2B7, UGT8; ALG1 [PMID 10704531, 14709599, 14973778, 14973782, 16100110, 20679665].
- ALG2 catalyses a step that precedes the step catalysed by ALG11 [PMID 11278778, 12684507, 16878994, 19282279, 20080937, 22213132]; ALG1, GMDS, GMPPB.
- ALG3 catalyses a step that precedes the step catalysed by ALG10, ALG11, ALG12, ALG5, ALG6, ALG8, DOLK, DPAGT1, PIGM, PIGX; ALG9 [PMID 12030331, 12200473, 15148656, 15840742, 15945070, 16859551].
- ALG5 catalyses a step that precedes the step catalysed by A4GALT, ABO, AGL, ALG10, ALG12, ALG13, ALG14, ALG3, ALG6, ALG8, ALG9, B3GALNT1, B3GALT4, B3GALT5, B3GNT5, B3GNT6, B4GALNT1, B4GALT1, B4GALT3, B4GALT6, C1GALT1, CHPF2, CHSY1, CSGALNACT2, DOLK, DPAGT1, DPM2, ENPP1, EXT1, EXTL1, GALC, GALNT4, GALT, GANAB, GANC, GBA1, GCK, GCNT1, GLB1, HK1, HK2, HK3, HKDC1, LCT, MGAT1, MGAT2, MGAT3, MGAT4B, MGAT4C, MGAT5, MOGS, PFKP, PIGA, PIGC, PIGH, PIGM, PIGP, PIGQ, PIGX, PIGY, UGCG, UGDH, UGT1A1, UGT1A10, UGT1A3, UGT1A4, UGT1A5, UGT1A6, UGT1A7, UGT1A8, UGT1A9, UGT2A1, UGT2A2, UGT2A3, UGT2B10, UGT2B11, UGT2B15, UGT2B17, UGT2B28, UGT2B4, UGT2B7, UGT8; RRM1 [PMID 8280060, 10359825, 14729598, 16376858].
- ALG6 catalyses a step that precedes the step catalysed by ALG10 [PMID 10359825]; ALG12, ALG3, ALG5, ALG9, DOLK, DPAGT1, PIGM, PIGX; ALG8 [PMID 10359825, 12480927, 15235028, 16007612].
- ALG8 catalyses a step that precedes the step catalysed by ALG10 [PMID 9597543, 15235028, 15710750, 16007612]; ALG12, ALG3, ALG5, ALG6, ALG9, DOLK, DPAGT1, PIGM, PIGX.
- ALG9 catalyses a step that precedes the step catalysed by ALG10, ALG3, ALG5, ALG8, DOLK, DPAGT1, PIGM, PIGX; ALG12 [PMID 11983712, 12030331, 12217961, 15148656, 15945070, 16859551]; ALG6 [PMID 10359825, 10914684, 10924277, 12030331, 15148656, 15945070 and 3 more].
- ALLC catalyses a step that precedes the step catalysed by AGMAT, ARG1, GATM.
- ALOX12 catalyses a step that precedes the step catalysed by ALOX12B, ALOX15B, CYP2B6, CYP2C18, CYP2C19, CYP2C8, CYP2C9, CYP2J2, CYP4A22, JMJD7-PLA2G4B, LPCAT4, PLA2G10, PLA2G12A, PLA2G12B, PLA2G1B, PLA2G2A, PLA2G2C, PLA2G2D, PLA2G2E, PLA2G2F, PLA2G3, PLA2G4A, PLA2G4B, PLA2G4E, PLA2G5, PLA2G6, PLB1.
- ALOX12B catalyses a step that precedes the step catalysed by ALOX12, ALOX15B, CYP2B6, CYP2C18, CYP2C19, CYP2C8, CYP2C9, CYP2J2, CYP4A22, JMJD7-PLA2G4B, LPCAT4, PLA2G10, PLA2G12A, PLA2G12B, PLA2G1B, PLA2G2A, PLA2G2C, PLA2G2D, PLA2G2E, PLA2G2F, PLA2G3, PLA2G4A, PLA2G4B, PLA2G4E, PLA2G5, PLA2G6, PLB1.
- ALOX15B catalyses a step that precedes the step catalysed by ALOX12B, CYP2B6, CYP2C18, CYP2C19, CYP2C8, CYP2C9, CYP2J2, CYP4A22, JMJD7-PLA2G4B, LPCAT4, PLA2G10, PLA2G12A, PLA2G12B, PLA2G1B, PLA2G2A, PLA2G2C, PLA2G2D, PLA2G2E, PLA2G2F, PLA2G3, PLA2G4A, PLA2G4B, PLA2G4E, PLA2G5, PLA2G6, PLB1; ALOX12 [PMID 10224163, 11839751].
- AMACR catalyses a step that precedes the step catalysed by ACOX2 [PMID 7649182, 8387517, 8943006, 9271077, 10655068, 10709654 and 6 more]; SLC27A5.
- AMD1 catalyses a step that precedes the step catalysed by ASMT, BHMT, COMT, COQ3, COQ5, CPOX, GAMT, MAT2B, NNMT, PEMT, PNMT; SRM [PMID 2069720, 2460457, 8343131, 10029540, 11583147].
- AMDHD1 catalyses a step that precedes the step catalysed by FTCD [PMID 7901203, 10773664, 12815595, 15221005]; UROC1.
- AMT catalyses a step that precedes the step catalysed by ADA, AGXT, ANPEP, AOC2, AOC3, ASNS, ASPG, ATIC, BAAT, BCAT2, BHMT, CTPS1, DAO, DHFR, DLD, FPGS, FTCD, GART, GATM, GLS, GLUL, GMPS, GNPDA2, GSS, HAL, HMBS, IL4I1, LAP3, MAOA, MAOB, MTHFR, MTR, NADSYN1, PIPOX, SARDH, SHMT1, TAT, TYMS, UPB1; ALAS1, ALAS2 [PMID 2263504, 15355973]; CPS1 [PMID 10347186, 12853138, 15355973]; GLUD2 [PMID 3368458, 12324473, 15355973]; MTHFD1, MTHFD1L [PMID 8218174, 12937168, 15355973]; MTHFD2L [PMID 6469978, 8218174, 21163947, 24733394]; NOS3 [PMID 6137189, 18042542].
- ANPEP catalyses a step that precedes the step catalysed by AGXT, ATIC, DAO, GGT5, GOT2, LAP3, PIPOX, SARDH; ALAS1, ALAS2 [PMID 2095458]; BAAT [PMID 11980911, 12675513]; GART [PMID 2183217]; GATM [PMID 3800397, 8547310, 12675513]; GCLM, PPCS [PMID 12675513]; GSS [PMID 447639, 7646467, 12675513].
- AOC2 catalyses a step that precedes the step catalysed by ADA, AGXT, AMT, ASNS, ASPG, BCAT2, CYP1A2, DAO, DLD, FTCD, GLS, GLUD2, GMPS, HAL, HMBS, IL4I1, NADSYN1, NOS3, PIPOX, PPOX, SARDH, SAT2, SHMT1, TAT, UPB1; ALDH1A1 [PMID 4156831, 8920635, 9653080, 9884322, 9924972, 15035803 and 2 more]; ALDH3A1 [PMID 2071588, 3753983, 6422947, 8255365, 8920635, 9653080 and 8 more]; ALDH3A2 [PMID 4156831, 8920635, 9653080, 9884322, 9924972, 15035803 and 3 more]; AOC3 [PMID 8920635, 9131641, 9653080, 11136547, 14715500, 15035803]; AOX1 [PMID 8920635, 9653080, 11134050, 11306106, 14709625, 15035803]; CPS1 [PMID 6249820, 7248316, 19588076]; CTPS1 [PMID 4156831, 8255365, 8920635, 9653080, 9924972, 10389141 and 5 more]; GLUL [PMID 4156831, 8255365, 8551033, 8920635, 9359847, 9653080 and 8 more]; GNPDA2 [PMID 19588076]; PNPO [PMID 4156831, 6380540, 8255365, 8920635, 9653080, 9924972 and 7 more]; PRDX6 [PMID 4156831, 8255365, 8920635, 9164836, 9653080, 9665099 and 10 more]; TPO [PMID 67547, 1722671, 17400359, 19588076]; XDH [PMID 8920635, 9653080, 10389141, 15035803, 17379813, 18621017].
- AOC3 catalyses a step that precedes the step catalysed by ADA, AGXT, AMT, AOC2, ASNS, ASPG, BCAT2, CYP1A2, DAO, DLD, FTCD, GLS, GLUD2, GMPS, HAL, HMBS, IL4I1, MAOA, NADSYN1, NOS3, PIPOX, PPOX, SARDH, SAT2, SHMT1, TAT, UPB1; ALDH1A1 [PMID 4156831, 8920635, 9653080, 9884322, 9924972, 12586697 and 3 more]; ALDH3A1 [PMID 2071588, 3753983, 6422947, 8255365, 8920635, 9653080 and 10 more]; ALDH3A2 [PMID 4156831, 8920635, 9653080, 9884322, 9924972, 12586697 and 4 more]; AOX1 [PMID 8920635, 9653080, 11134050, 11306106, 14709625, 15035803]; CPS1 [PMID 6249820, 7248316, 8920635, 19588076]; CTPS1 [PMID 2051998, 3111885, 4156831, 7040832, 8255365, 8920635 and 16 more]; GLUL [PMID 2051998, 3111885, 4156831, 7040832, 8255365, 8551033 and 19 more]; GNPDA2 [PMID 8920635, 19588076]; MAOB [PMID 8920635, 9653080, 10344773, 12072962, 15035803]; PNPO [PMID 2051998, 3111885, 4156831, 6380540, 7040832, 8255365 and 18 more]; PRDX6 [PMID 2051998, 3111885, 4156831, 7040832, 8255365, 8920635 and 21 more]; SRM [PMID 2730590]; TPO [PMID 67547, 1722671, 8920635, 9653080, 17400359, 19588076]; XDH [PMID 8920635, 9653080, 10389141, 15035803, 17379813, 18621017].
- AOX1 catalyses a step that precedes the step catalysed by ADH1A, ADH1B, ADH1C, ADH4, ADH5, ADH6, ADH7, AGXT, ALDH1A1, ALDH3A2, AOC2, AOC3, BCAT2, CYP1A1, CYP1A2, CYP3A43, CYP4A22, DAO, DHRS3, DHRS4, DHRS4L2, DHRS9, IL4I1, MAOA, MAOB, NNMT, PIPOX, PPOX, RDH11, SARDH, SDR16C5, UGT1A1, UGT1A10, UGT1A3, UGT1A5, UGT1A6, UGT1A7, UGT1A8, UGT1A9, UGT2A1, UGT2A2, UGT2A3, UGT2B10, UGT2B15, UGT2B17, UGT2B28, UGT2B4, UGT2B7, XDH; ASMT [PMID 7989373, 8397829, 8574683, 11306106]; PNPO [PMID 6380540, 11306106, 15182361]; PRDX6 [PMID 807573, 3457020, 6380540, 8428933, 9164836, 9665099 and 9 more]; TPO [PMID 43154, 11050152, 14709625]; UGT1A4, UGT2B11 [PMID 43154, 11050152, 12433823, 14570768, 14709625].
- APRT catalyses a step that precedes the step catalysed by ADSL, ATIC, GMPS, GUK1, HPRT1, NAPRT, NT5C, PNP, QPRT, TYMP, UMPS.
- ARG1 catalyses a step that precedes the step catalysed by ACY1, AGMAT, ALLC, ASL, AZIN2, NOS3; GATM [PMID 1008818, 8547310]; OAT [PMID 2241902, 2515788, 6819292]; ODC1 [PMID 1008818, 2241902, 2317811, 2318872, 2515788, 7649538 and 2 more]; OTC [PMID 893420, 2241902, 2515788, 3782067].
- ARSB catalyses a step that precedes the step catalysed by HYAL1, PAPSS2.
- ASAH1 catalyses a step that precedes the step catalysed by AANAT, ACAA2, ACAT1, ACOT2, ACSL4, ACSM5, ACSS2, AKR1B10, ALAS1, ALAS2, ALDH3A1, ALDH3A2, ALDH6A1, BAAT, CERS1, CES5A, COASY, CYP4A22, DEGS1, DLD, DLST, GBA1, GPAT3, HIBCH, JMJD7-PLA2G4B, LCT, LPCAT2, LPCAT4, MGLL, MOGAT3, NAGS, OGDH, OGDHL, PAFAH2, PDHB, PIGW, PLA2G10, PLA2G12A, PLA2G12B, PLA2G1B, PLA2G2A, PLA2G2C, PLA2G2D, PLA2G2E, PLA2G2F, PLA2G3, PLA2G4A, PLA2G4B, PLA2G4E, PLA2G5, PLA2G6, PLB1, PNLIPRP2, PPT1, SAT2, SCP2, SGMS1, SGMS2, SLC27A5, SMPD1, SPHK2, SPTLC1, SUCLA2, SUCLG1, SUCLG2, UGCG, UGT8; GALC [PMID 8281145, 8955159].
- ASL catalyses a step that precedes the step catalysed by ADSL, ASS1, DHODH, SDHA; ARG1 [PMID 1008818, 2241902, 2263616, 2515788, 3463959, 6784763 and 5 more]; AZIN2 [PMID 2263616, 6784763, 9256435, 14738999]; GATM [PMID 3463959, 3800397, 6784763, 8547310, 11747432, 12408190]; NOS3 [PMID 2263616, 3463959, 6784763, 7515611, 7526779, 7545544 and 12 more].
- ASMT catalyses a step that precedes the step catalysed by AANAT, AMD1, BHMT, COMT, COQ3, COQ5, CPOX, MAT2B, NNMT, PEMT, PNMT; CYP1A2 [PMID 8397829, 15616152, 20688166]; GAMT [PMID 2001229, 7989373, 8397829, 8574683].
- ASNS catalyses a step that precedes the step catalysed by AASS, ACSM5, ACSS2, ACY1, ADA, ADK, ADPGK, AGXT, ALDH18A1, ALDH4A1, AMT, AOC2, AOC3, ASS1, BCAT2, CPS1, CTPS1, DAO, DCK, DLD, FBP1, FTCD, GFPT1, GGT5, GLS, GLUD2, GMPS, GNPDA2, GOT2, HAL, HLCS, HMBS, IL4I1, LIPT1, MAOA, MAOB, NADSYN1, NOS3, NT5C, OAT, PAICS, PAPSS2, PFAS, PPCS, SEPHS1, SHMT1, SLC27A5, TAT, UPB1; ABAT, EARS2 [PMID 2564390]; ACSL4 [PMID 2564390, 2886907, 15292367]; ASPG [PMID 2564390, 24657844, 28542249]; FPGS [PMID 1409616, 2564390, 2886907, 8662720, 10777604]; GAD1, GAD2 [PMID 1924293, 2564390, 2886907, 8088791, 10673368, 14691540 and 2 more]; GCLM [PMID 2564390, 2886907, 7826375, 9675072, 10515893, 10733484 and 2 more]; GLUL [PMID 2564390, 2886907, 8551033, 9359847, 16267323, 18005987 and 1 more]; KYAT1 [PMID 2564390, 2886907, 8908429, 10559215, 10756023]; NAGS [PMID 2564390, 7126172]; NME1, NME1-NME2, NME2, NME3, NME4, NME5, NME6, NME7, PKLR, PKM [PMID 1968061, 2564390, 2886907, 3511062]; PSAT1 [PMID 2564390, 2886907, 12633500].
- ASPG catalyses a step that precedes the step catalysed by ADA, AGXT, AMT, AOC2, AOC3, BCAT2, CTPS1, DAO, DLD, FTCD, GAD1, GAD2, GLS, GLUD2, GMPS, HAL, HMBS, IL4I1, MAOA, MAOB, NADSYN1, NOS3, SHMT1, TAT, UPB1; ASNS [PMID 2564390, 24657844, 28542249]; ASS1 [PMID 518841, 6766737, 17496144, 18263583, 18323623, 19006241 and 2 more]; CPS1 [PMID 6249820, 7248316, 28542249]; GLUL [PMID 8551033, 9359847, 28542249]; GNPDA2 [PMID 28542249]; PAICS [PMID 2183217, 2253271, 17224163, 18388293, 24657844, 28542249].
- ASS1 catalyses a step that precedes the step catalysed by ACSL4, ACSM5, ACSS2, ADK, ADPGK, AGXT, ASNS, ASPG, DCK, FBP1, GAD1, GAD2, GMPS, HLCS, LIPT1, NADSYN1, NME1, NME1-NME2, NME2, NME3, NME4, NME5, NME6, NME7, NOS3, NT5C, OTC, PAICS, PAPSS2, PKLR, PKM, PPCS, SEPHS1, SLC27A5; ASL [PMID 518841, 2263616, 6766737, 6784763, 9256435, 17496144 and 3 more].
- ATIC catalyses a step that precedes the step catalysed by ADSL, AGXT, ALAS1, ALAS2, AMT, ANPEP, APRT, BAAT, BHMT, CYP51A1, DAO, GART, GATM, GSS, LAP3, MTR, PDHB, PFAS, PIPOX, SARDH; DHFR [PMID 6504041, 9378707, 11948179, 14966129]; FPGS [PMID 1409616, 8567683, 8662720, 9378707, 10777604, 11096114 and 3 more]; FTCD [PMID 7901203, 8567683, 9378707, 10773664, 11096114, 11948179 and 3 more]; MTHFD1L [PMID 9378707, 16171773]; MTHFD1 [PMID 1881876, 2786332, 9378707, 11948179, 14966129]; SHMT1 [PMID 8505317, 8611185, 9038835, 9378707, 11948179, 14966129].
- AZIN2 catalyses a step that precedes the step catalysed by AGMAT [PMID 11804860, 11914032, 14738999, 14752610, 15028567, 15465778]; ARG1, ASL, GATM, NOS3.
- B3GALNT1 catalyses a step that precedes the step catalysed by A4GALT, ABO, ALG13, ALG14, ALG5, B3GALT4, B3GNT5, B3GNT6, B4GALNT1, B4GALT3, B4GALT6, C1GALT1, CHPF2, CHSY1, CSGALNACT2, DPM2, EXT1, EXTL1, GALC, GALNT4, GCNT1, GLB1, HEXA, MGAT1, MGAT2, MGAT3, MGAT4B, MGAT4C, MGAT5, PFKP, PIGA, PIGC, PIGH, PIGP, PIGQ, PIGY, UGCG, UGT1A1, UGT1A10, UGT1A3, UGT1A4, UGT1A5, UGT1A6, UGT1A7, UGT1A8, UGT1A9, UGT2A1, UGT2A2, UGT2A3, UGT2B10, UGT2B11, UGT2B15, UGT2B17, UGT2B28, UGT2B4, UGT2B7, UGT8; B3GALT5 [PMID 10837462, 10993897, 12023287]; RRM1 [PMID 10993897, 12023287, 16376858].
- B3GALT1 catalyses a step that precedes the step catalysed by A4GALT, ABO, ALG13, ALG14, ALG5, B3GALNT1, B3GALT4, B3GALT5, B3GNT5, B3GNT6, B4GALNT1, B4GALT3, B4GALT6, C1GALT1, CHPF2, CHSY1, CSGALNACT2, DPM2, EXT1, EXTL1, FUT1, GALC, GALNT4, GCNT1, GLB1, MGAT1, MGAT2, MGAT3, MGAT4B, MGAT4C, MGAT5, PFKP, PIGA, PIGC, PIGH, PIGP, PIGQ, PIGY, ST3GAL4, UGCG, UGT1A1, UGT1A10, UGT1A3, UGT1A4, UGT1A5, UGT1A6, UGT1A7, UGT1A8, UGT1A9, UGT2A1, UGT2A2, UGT2A3, UGT2B10, UGT2B11, UGT2B15, UGT2B17, UGT2B28, UGT2B4, UGT2B7, UGT8; FUT2 [PMID 804484, 6588382, 7876235, 7912436, 9219535, 9299444 and 3 more]; RRM1 [PMID 9582303, 16376858]; ST3GAL3 [PMID 8333853, 9582303, 10212226, 12222957].
- B3GALT2 catalyses a step that precedes the step catalysed by A4GALT, ABO, ALG13, ALG14, ALG5, B3GALNT1, B3GALT4, B3GALT5, B3GNT5, B3GNT6, B4GALNT1, B4GALT3, B4GALT6, C1GALT1, CHPF2, CHSY1, CSGALNACT2, DPM2, EXT1, EXTL1, FUT1, GALC, GALNT4, GCNT1, GLB1, MGAT1, MGAT2, MGAT3, MGAT4B, MGAT4C, MGAT5, PFKP, PIGA, PIGC, PIGH, PIGP, PIGQ, PIGY, RRM1, ST3GAL4, UGCG, UGT1A1, UGT1A10, UGT1A3, UGT1A4, UGT1A5, UGT1A6, UGT1A7, UGT1A8, UGT1A9, UGT2A1, UGT2A2, UGT2A3, UGT2B10, UGT2B11, UGT2B15, UGT2B17, UGT2B28, UGT2B4, UGT2B7, UGT8; FUT2 [PMID 7876235, 7912436, 9219535, 9299444, 9582303, 10212226 and 1 more]; ST3GAL3 [PMID 8333853, 9582303, 10212226, 12222957].
- B3GALT4 catalyses a step that precedes the step catalysed by A4GALT, ABO, AKR1B1, ALG13, ALG14, ALG5, B3GALNT1, B3GALT1, B3GALT2, B3GALT5, B3GALT6, B3GNT5, B3GNT6, B4GALNT1, B4GALT1, B4GALT2, B4GALT3, B4GALT4, B4GALT6, B4GALT7, C1GALT1, CHPF2, CHSY1, CSGALNACT2, DPM2, EXT1, EXTL1, GALC, GALNT4, GALT, GCNT1, GLB1, HEXA, LCT, MGAT1, MGAT2, MGAT3, MGAT4B, MGAT4C, MGAT5, PFKP, PIGA, PIGC, PIGH, PIGP, PIGQ, PIGY, ST3GAL1, UGCG, UGT1A1, UGT1A10, UGT1A3, UGT1A4, UGT1A5, UGT1A6, UGT1A7, UGT1A8, UGT1A9, UGT2A1, UGT2A2, UGT2A3, UGT2B10, UGT2B11, UGT2B15, UGT2B17, UGT2B28, UGT2B4, UGT2B7, UGT8; RRM1 [PMID 1606358, 9312075, 16376858, 21519903].
- B3GALT5 catalyses a step that precedes the step catalysed by A4GALT, ABO, ALG13, ALG14, ALG5, B3GALNT1, B3GALT1, B3GALT2, B3GALT4, B3GALT6, B3GNT5, B3GNT6, B4GALNT1, B4GALT1, B4GALT2, B4GALT3, B4GALT4, B4GALT6, B4GALT7, C1GALT1, CHPF2, CHSY1, CSGALNACT2, DPM2, EXT1, EXTL1, GALC, GALNT4, GALT, GCNT1, GLB1, HEXA, MGAT1, MGAT2, MGAT3, MGAT4B, MGAT4C, MGAT5, PFKP, PIGA, PIGC, PIGH, PIGP, PIGQ, PIGY, ST3GAL1, ST3GAL4, UGCG, UGT1A1, UGT1A10, UGT1A3, UGT1A4, UGT1A5, UGT1A6, UGT1A7, UGT1A8, UGT1A9, UGT2A1, UGT2A2, UGT2A3, UGT2B10, UGT2B11, UGT2B15, UGT2B17, UGT2B28, UGT2B4, UGT2B7, UGT8; FUT1 [PMID 10837462, 18685093]; FUT2 [PMID 804484, 3349045, 6588382, 7876235, 7912436, 9219535 and 7 more]; RRM1 [PMID 3349045, 10212226, 10837462, 16376858]; ST3GAL3 [PMID 3349045, 8333853, 9582303, 10212226, 12222957, 35508452].
- B3GALT6 catalyses a step that precedes the step catalysed by A4GALT, ABO, ALG13, ALG14, ALG5, B3GALNT1, B3GALT4, B3GALT5, B3GNT5, B3GNT6, B4GALNT1, B4GALT3, B4GALT6, C1GALT1, CHPF2, CHSY1, CSGALNACT2, DPM2, EXT1, EXTL1, GALC, GALNT4, GCNT1, GLB1, MGAT1, MGAT2, MGAT3, MGAT4B, MGAT4C, MGAT5, PFKP, PIGA, PIGC, PIGH, PIGP, PIGQ, PIGY, RRM1, UGCG, UGT1A1, UGT1A10, UGT1A3, UGT1A4, UGT1A5, UGT1A6, UGT1A7, UGT1A8, UGT1A9, UGT2A1, UGT2A2, UGT2A3, UGT2B10, UGT2B11, UGT2B15, UGT2B17, UGT2B28, UGT2B4, UGT2B7, UGT8; B3GAT2 [PMID 9506957, 10783264, 11551958, 12512856, 12522689].
- B3GAT2 catalyses a step that precedes the step catalysed by A4GALT, ABO, ALG13, ALG14, ALG5, B3GALNT1, B3GALT4, B3GALT5, B3GNT5, B3GNT6, B4GALNT1, B4GALT3, B4GALT6, C1GALT1, CHPF2, CHSY1, DPM2, EXT1, EXTL1, GALC, GALNT4, GCNT1, GLB1, MGAT1, MGAT2, MGAT3, MGAT4B, MGAT4C, MGAT5, PFKP, PIGA, PIGC, PIGH, PIGP, PIGQ, PIGY, RRM1, UGCG, UGT1A1, UGT1A10, UGT1A3, UGT1A4, UGT1A5, UGT1A6, UGT1A7, UGT1A8, UGT1A9, UGT2A1, UGT2A2, UGT2A3, UGT2B10, UGT2B11, UGT2B15, UGT2B17, UGT2B28, UGT2B4, UGT2B7, UGT8; CSGALNACT2 [PMID 9506957, 10783264, 11788602, 12163485, 12446672, 12512856 and 1 more].
- B3GNT3 catalyses a step that precedes the step catalysed by A4GALT [PMID 10747952, 10748143]; ABO, ALG13, ALG14, ALG5, B3GALNT1, B3GALT4, B3GALT5, B3GNT5, B3GNT6, B4GALNT1, B4GALT3, B4GALT4, B4GALT6, C1GALT1, CHPF2, CHSY1, CSGALNACT2, DPM2, EXT1, EXTL1, GALC, GALNT4, GCNT1, GLB1, MGAT1, MGAT2, MGAT3, MGAT4B, MGAT4C, MGAT5, PFKP, PIGA, PIGC, PIGH, PIGP, PIGQ, PIGY, RRM1, UGCG, UGT1A1, UGT1A10, UGT1A3, UGT1A4, UGT1A5, UGT1A6, UGT1A7, UGT1A8, UGT1A9, UGT2A1, UGT2A2, UGT2A3, UGT2B10, UGT2B11, UGT2B15, UGT2B17, UGT2B28, UGT2B4, UGT2B7, UGT8; B4GALT1 [PMID 1903938, 3094506, 3144273, 9405390, 9405606, 9435216 and 6 more].
- B3GNT5 catalyses a step that precedes the step catalysed by A4GALT, ABO, ALG13, ALG14, ALG5, B3GALNT1, B3GALT4, B3GNT6, B4GALNT1, B4GALT6, B4GAT1, C1GALT1, CHPF2, CHSY1, CSGALNACT2, DPAGT1, DPM2, EXT1, EXTL1, FUT1, FUT2, FUT4, FUT5, FUT9, GALC, GALNT4, GCNT1, GCNT2, GLB1, GNE, MGAT1, MGAT2, MGAT3, MGAT4B, MGAT4C, MGAT5, PFKP, PIGA, PIGC, PIGH, PIGP, PIGQ, PIGY, ST3GAL5, ST3GAL6, UGCG, UGT1A1, UGT1A10, UGT1A3, UGT1A4, UGT1A5, UGT1A6, UGT1A7, UGT1A8, UGT1A9, UGT2A1, UGT2A2, UGT2A3, UGT2B10, UGT2B11, UGT2B15, UGT2B17, UGT2B28, UGT2B4, UGT2B7, UGT8; B3GALT5 [PMID 3349045, 11283017]; B3GNT3 [PMID 10072769]; B4GALT3 [PMID 9405390, 11283017]; RRM1 [PMID 11283017, 16376858].
- B3GNT6 catalyses a step that precedes the step catalysed by A4GALT, ABO, ALG13, ALG14, ALG5, B3GALNT1, B3GALT4, B3GALT5, B3GNT3, B3GNT5, B4GALNT1, B4GALT3, B4GALT6, B4GAT1, C1GALT1, CHPF2, CHSY1, CSGALNACT2, DPAGT1, DPM2, EXT1, EXTL1, GALC, GALNT4, GCNT1, GCNT2, GLB1, GNE, MGAT1, MGAT2, MGAT3, MGAT4B, MGAT4C, MGAT5, PFKP, PIGA, PIGC, PIGH, PIGP, PIGQ, PIGY, RRM1, UGCG, UGT1A1, UGT1A10, UGT1A3, UGT1A4, UGT1A5, UGT1A6, UGT1A7, UGT1A8, UGT1A9, UGT2A1, UGT2A2, UGT2A3, UGT2B10, UGT2B11, UGT2B15, UGT2B17, UGT2B28, UGT2B4, UGT2B7, UGT8.
- B4GALNT1 catalyses a step that precedes the step catalysed by A4GALT, ABO, ALG13, ALG14, ALG5, B3GALNT1, B3GALT5, B3GNT5, B3GNT6, B4GALT3, B4GALT6, C1GALT1, CHPF2, CHSY1, CSGALNACT2, DPM2, EXT1, EXTL1, GALC, GALNT4, GCNT1, GLB1, HEXA, MGAT1, MGAT2, MGAT3, MGAT4B, MGAT4C, MGAT5, PFKP, PIGA, PIGC, PIGH, PIGP, PIGQ, PIGY, ST3GAL5, ST8SIA5, UGCG, UGT1A1, UGT1A10, UGT1A3, UGT1A4, UGT1A5, UGT1A6, UGT1A7, UGT1A8, UGT1A9, UGT2A1, UGT2A2, UGT2A3, UGT2B10, UGT2B11, UGT2B15, UGT2B17, UGT2B28, UGT2B4, UGT2B7, UGT8; B3GALT4 [PMID 1601877, 1606358, 7961890, 9312075, 21519903]; RRM1 [PMID 1601877, 1606358, 7961890, 16376858]; ST8SIA1 [PMID 1601877, 7937974].
- B4GALT1 catalyses a step that precedes the step catalysed by A4GALT, ABO, ALG13, ALG14, ALG5, B3GALNT1, B3GALT4, B3GALT5, B3GNT5, B3GNT6, B4GALNT1, B4GALT3, B4GALT6, C1GALT1, CHPF2, CHSY1, CSGALNACT2, DPM2, EXT1, EXTL1, FUT4, FUT5, GALC, GALNT4, GCNT1, MGAT1, MGAT2, MGAT3, MGAT4B, MGAT4C, MGAT5, PFKP, PIGA, PIGC, PIGH, PIGP, PIGQ, PIGY, UGCG, UGT1A1, UGT1A10, UGT1A3, UGT1A4, UGT1A5, UGT1A6, UGT1A7, UGT1A8, UGT1A9, UGT2A1, UGT2A2, UGT2A3, UGT2B10, UGT2B11, UGT2B15, UGT2B17, UGT2B28, UGT2B4, UGT2B7, UGT8; B3GNT3, B4GAT1 [PMID 1903938, 3094506, 3144273, 9405390, 9405606, 9435216 and 6 more]; FUT1 [PMID 2118655, 12763019]; FUT2 [PMID 11947697, 35508452]; FUT9 [PMID 10386598, 12763019]; GCNT2 [PMID 8449405, 11739194, 12763019]; GLB1 [PMID 11947697]; LCT [PMID 6786877, 11947697]; RRM1 [PMID 9857011, 11947697, 12763019, 16376858]; ST3GAL6 [PMID 9857011, 10206952].
- B4GALT2 catalyses a step that precedes the step catalysed by A4GALT, ABO, ALG13, ALG14, ALG5, B3GALNT1, B3GALT4, B3GALT5, B3GNT3, B3GNT5, B3GNT6, B4GALNT1, B4GALT3, B4GALT6, B4GAT1, C1GALT1, CHPF2, CHSY1, CSGALNACT2, DPM2, EXT1, EXTL1, FUT4, FUT5, GALC, GALNT4, GCNT1, MGAT1, MGAT2, MGAT3, MGAT4B, MGAT4C, MGAT5, PFKP, PIGA, PIGC, PIGH, PIGP, PIGQ, PIGY, UGCG, UGT1A1, UGT1A10, UGT1A3, UGT1A4, UGT1A5, UGT1A6, UGT1A7, UGT1A8, UGT1A9, UGT2A1, UGT2A2, UGT2A3, UGT2B10, UGT2B11, UGT2B15, UGT2B17, UGT2B28, UGT2B4, UGT2B7, UGT8; FUT1 [PMID 2118655, 9405390]; FUT2 [PMID 9405390, 35508452]; FUT9 [PMID 9405390, 10386598]; GLB1 [PMID 9405390]; RRM1 [PMID 9405390, 16376858]; ST3GAL6 [PMID 9405390, 10206952].
- B4GALT3 catalyses a step that precedes the step catalysed by A4GALT, ABO, ALG13, ALG14, ALG5, B3GALNT1, B3GALT1, B3GALT2, B3GALT4, B3GALT5, B3GALT6, B3GNT3, B3GNT5, B3GNT6, B4GALNT1, B4GALT1, B4GALT2, B4GALT4, B4GALT6, B4GALT7, B4GAT1, C1GALT1, CHPF2, CHSY1, CSGALNACT2, DPM2, EXT1, EXTL1, FUT2, FUT4, FUT5, FUT8, GALC, GALNT4, GALT, GCNT1, GCNT2, GLB1, MGAT1, MGAT2, MGAT3, MGAT4B, MGAT4C, MGAT5, PFKP, PIGA, PIGC, PIGH, PIGP, PIGQ, PIGY, UGCG, UGT1A1, UGT1A10, UGT1A3, UGT1A4, UGT1A5, UGT1A6, UGT1A7, UGT1A8, UGT1A9, UGT2A1, UGT2A2, UGT2A3, UGT2B10, UGT2B11, UGT2B15, UGT2B17, UGT2B28, UGT2B4, UGT2B7, UGT8; FUT1 [PMID 2118655, 9405390]; FUT9 [PMID 9405390, 10386598]; RRM1 [PMID 9405390, 16376858]; ST3GAL6 [PMID 9405390, 10206952]; ST6GAL1 [PMID 4723915, 9405390].